EC 3.1.4.4: phospholipase D (BRENDA) (part 23 of 23)

Organism:
- YU100, optimal culture conditions; Streptomyces sp. [Lim 2002]

pH Optimum:
- 4 transphosphatidylation reaction; Streptomyces sp. [Lim 2002]
- 7 hydrolytic reaction; Streptomyces sp. [Lim 2002]

References:
[Lim 2002] Lim, S.K.; Choi, J.W.; Chung, M.H.; Lee, E.T.; Khang, Y.H.; Kim, S.D.; Nam, D.H. Production and characterization of extracellular phospholipase D from Streptomyces sp. YU100 (2002), J. Microbiol. Biotechnol., 12, 189-195.